vwc2l (ZFIN:ZDB-GENE-081104-169)
Organism: Danio rerio
Type: Gene Ontology causal activity model

Annotated activities:
- vwc2l acts causally upstream of or within nervous system development [mutant phenotype: PMID 19852960]